Zagociguat (USAN/INN)
KEGG drug D12516

Properties
  Formula: C16H10F4N6
  Exact mass: 362.0903
  Mol weight: 362.28

Efficacy
  Neurodegenerative diseases agent, Guanylate cyclase activator

Targets
  GUCY1A
  GUCY1B

Pathways of the targets
  Purine metabolism (hsa00230)
  cGMP-PKG signaling pathway (hsa04022)
  Gap junction (hsa04540)
  Long-term depression (hsa04730)

Interactions
  DDI search

Class
  Cardiovascular agent
  DG03006  Guanylate cyclase activator

Classification
  Drug groups > Cardiovascular agent > DG03006  Guanylate cyclase activator
  Target-based classification of drugs > Enzymes > Lyases (EC4) > Phosphorus-oxygen lyases > GUCY1A
  Target-based classification of drugs > Enzymes > Lyases (EC4) > Phosphorus-oxygen lyases > GUCY1B

Comment
  Treatment of serious neurodegenerative disorders including mitochondrial disease, Alzheimer's disease (AD), and cognitive impairment associated with schizophrenia

Cross-references
  CAS: 2201048-82-8
  PubChem: 497620929
